Small molecule modulation of PERK signaling can be mediated by targeting eIF2A phosphatase complexes
Targeting unfolded protein response signaling pathways to ameliorate protein misfolding diseases. Lisa M Ryno, et al. Curr Opin Chem Biol. ;17(3):346-352. PMC5859939, F3

Small molecule modulation of PERK signaling can be mediated by targeting eIF2α phosphatase complexes. PERK activation increases eIF2α phosphorylation, which in turn attenuates translation and increases expression of stress-responsive transcription factors. This pathway is negatively regulated by a phosphatase complex between protein phosphatase 1 and the constitutively expressed regulatory subunit CreP (PP1–CreP) and/or a stress-induced regulatory subunit GADD34 (PP1–GADD34). Small molecules that target these complexes can modulate eIF2α-dependent signaling, effectively mimicking PERK activation. Salubrinal inhibits both the PP1–CreP and PP1–GADD34 phosphatase complexes, allowing for increased eIF2α phosphorylation in the absence of stress. Guanabenz selectively targets PP1–GADD34, providing a mechanism to prolong PERK-dependent eIF2α phosphorylation signaling activation in response to ER stress. Figure adapted from Wiseman et al. [].

Automatic matches of the figure's words to Homo sapiens gene names (unchecked): ATF4, PPP1R15A, EIF2AK3
